Bordbar2011_TissueSpecific-Hepatocyte_MetabolicNetwork (BioModels MODEL1111070001): Pentose Phosphate Pathway
Organism: Homo sapiens
11 reactions and 16 genes.

1. glucose 6-phosphate dehydrogenase, endoplasmic reticulum, EC 1.1.1.363, 1.1.1.49
   D-Glucose 6-phosphate + NADP+ → 6-phospho-D-glucono-1,5-lactone + H+ + NADPH  (endoplasmic_reticulum)
   Genes: NM_004285.3

2. 6-phosphogluconolactonase, endoplasmic reticulum, EC 3.1.1.31
   6-phospho-D-glucono-1,5-lactone + H2O → 6-Phospho-D-gluconate + H+  (endoplasmic_reticulum)
   Genes: NM_004285.3

3. glucose 6-phosphate dehydrogenase
   D-Glucose 6-phosphate + NADP+ ⇌ 6-phospho-D-glucono-1,5-lactone + H+ + NADPH  (cytoplasm)
   Genes: NM_000402.2 or NM_001042351.1

4. 6-phosphogluconolactonase, EC 3.1.1.31
   6-phospho-D-glucono-1,5-lactone + H2O → 6-Phospho-D-gluconate + H+  (cytoplasm)
   Genes: NM_012088.2

5. phosphogluconate dehydrogenase
   6-Phospho-D-gluconate + NADP+ → CO2 + NADPH + D-Ribulose 5-phosphate  (cytoplasm)
   Genes: NM_002631.2

6. ribulose 5-phosphate 3-epimerase, EC 5.1.3.1
   D-Ribulose 5-phosphate ⇌ D-Xylulose 5-phosphate  (cytoplasm)
   Genes: NM_199229.1 or NM_006916.1

7. transketolase, EC 2.2.1.1
   alpha-D-Ribose 5-phosphate + D-Xylulose 5-phosphate ⇌ Glyceraldehyde 3-phosphate + Sedoheptulose 7-phosphate  (cytoplasm)
   Genes: NM_032136.3 or NM_012253.2 or NM_001064.1

8. transaldolase
   Glyceraldehyde 3-phosphate + Sedoheptulose 7-phosphate ⇌ D-Erythrose 4-phosphate + D-Fructose 6-phosphate  (cytoplasm)
   Genes: NM_006755.1

9. transketolase, EC 2.2.1.1
   D-Erythrose 4-phosphate + D-Xylulose 5-phosphate ⇌ D-Fructose 6-phosphate + Glyceraldehyde 3-phosphate  (cytoplasm)
   Genes: NM_032136.3 or NM_012253.2 or NM_001064.1

10. ribose-5-phosphate isomerase, EC 5.3.1.6
   alpha-D-Ribose 5-phosphate ⇌ D-Ribulose 5-phosphate  (cytoplasm)
   Genes: NM_144563.2

11. phosphoribosylpyrophosphate synthetase, EC 2.7.6.1
   ATP + alpha-D-Ribose 5-phosphate ⇌ AMP + H+ + 5-Phospho-alpha-D-ribose 1-diphosphate  (cytoplasm)
   Genes: NM_002765.3 or NM_175886.2 or NM_001039091.1 or NM_002764.2